orazipone
Rattus norvegicus, Comparative Toxicogenomics Database, MeSH C502617

Effects on cell and tissue processes:
- orazipone affects the reaction [p-Methoxy-N-methylphenethylamine results in increased histamine secretion mediated by immunoglobulin], in Mast Cells (PMID 15589479)
